Organism: Homo sapiens
Source: Surfaceome, subclasses

Members (3):
ENPP4, ENPP5, NAGPA

Category: 3.1.4